EPH receptor B3
Class: catalytic receptor
Family: Type XIII RTKs: Ephrin receptor family
Genes: human EPHB3; mouse Ephb3; rat Ephb3

Ligands:
compound 20 [PMID: 23489211] (inhibitor, inhibition; pIC50 5.4; mouse; PMID 23489211)
compound 66 [PMID: 19788238] (inhibitor, inhibition; pIC50 7.8; human; PMID 19788238)